exRNA mechanism of action and biogenesis
Homo sapiens pathway, WikiPathways WP2805
Classified as: microRNA pathway

The process of RNA-interference in eukaryotic cells. Long precursor microRNA (miRNA), called pri-miRNA, is cleaved by RNase III endonuclease (Drosha) into pieces of approximately 70 nucleotides each (called pre-miRNA) in the nucleus. Following transportation into the cytoplasm by exportin 5 another RNase III endonuclease (Dicer) cleaves it into mature miRNA segments. Degradation of messenger RNA (mRNA) and translational repression occurs after miRNA binds to the RNA-induced silencing complex (RISC). Cytoplasmic long double-stranded RNA (dsRNA) is cleaved by Dicer into small interfering RNA (siRNA), which is incorporated into RISC, resulting in the cleavage and degradation of specific target mRNA. Synthetic double-stranded siRNA is not processed by Dicer and directly incorporated by the RISC. 
After cleavage by Dicer, mature miRNAs can also be released out of cells in exosomes, microvesicles or apoptotic bodies, or bond to some high-density lipoprotein (HDL) and Argonaute protein 2 (Ago2). Viral miRNAs exported from the nucleus are processed in the same way.

Proteins on this pathway have targeted assays available via the CPTAC Assay Portal.

Steps of the pathway:
- pri-miRNA [nucleus] -> pre-miRNA [nucleus] (promoted by Drosha:DGCR8 complex)
- pre-miRNA [nucleus] -> (miRNA, exo-siRNA) (promoted by DICER1, XPO5 [nucleus])
- (miRNA, exo-siRNA) -> RISC (inhibited by ERI1)
- RISC -> Translational repression or mRNA degradation
- Viral miRNA [nucleus] -> siRNA (promoted by DICER1)
- siRNA -> Exosome
- siRNA -> RISC
- siRNA -> Microvesicle
- Exosome -> Exosome (siRNA)
- RISC -> mRNA cleavage and degradation
- dsRNA -> siRNA (promoted by DICER1)

Gene products (6): DICER1, XPO5, DROSHA, ERI1, DGCR8, AGO2

Small molecules: HDL

Diagram labels: Nucleus
Literature for components:
- ERI1: PMID 24929628
References:
- Giza DE et al. (2016) Cellular and viral microRNAs in sepsis: mechanisms of action and clinical applications. Cell Death Differ. PMID 27740627
- Ozpolat B et al. (2014) Liposomal siRNA nanocarriers for cancer therapy. Adv Drug Deliv Rev. PMID 24384374
- Thomas MF et al. (2014) Eri1: a conserved enzyme at the crossroads of multiple RNA-processing pathways. Trends Genet. PMID 24929628